Pathway figure: Oncogene-directed small molecule inhibitors for the treatment of cutaneous melanoma
Paper: PMC6094676
Text mining of the figure suggests these Homo sapiens genes: KIT, NRAS, PTEN, NF1, BRAF, GSK3B, MTOR, MDM4, MDM2, RPS6KA1, BAD, CDK4, BCL2
